stearate biosynthesis I (animals)

Organism: Homo sapiens
Source: HumanCyc 17.1

Identifier: PWY-5972
Synonyms: stearic acid biosynthesis
Pathway class: Stearate Biosynthesis
Evidence: computational, experimental
References: PMID 4379659, 15654130

Summary:
stearate is a saturated fatty acid that occurs in many animal and vegetable fats and oils. It is an important constituent of milk fats, lard, and cocoa and shea butters. Stearate was first described by Michel Eugene Chevreul in 1823, and its name comes from Greek for "hard fat", reflecting the fact that stearate forms a waxy solid [PMID 16477801]. In animals the precursor of stearate, palmitate, is produced by the fatty acid synthase (FAS) complex, which is found in the cytoplasm (see palmitate biosynthesis (cytoplasm)). Further elongation, starting with stearate, is performed mainly in the ER by several membrane-bound enzymes. The enzymatic steps involved in the elongation process are principally the same as those carried out by FAS. However, the four principal successive steps of the elongation are performed by individual proteins, which may be physically associated [PMID 4379659, 16564093]. Prior to elongation, palmitate is activated to palmitoyl-CoA by long-chain-fatty-acid--CoA ligase 1 or a similar isozyme. The activated form is the substrate for the key enzyme of the pathway, the condensing enzyme, or elongase, which determines the rate of fatty acid elongation. Six distinct fatty acid elongase (Elovl) subtypes are present in the mouse, rat, and human genomes. However, only two of them, HS00873 and HS10142, are taking part in the elongation of palmitoyl-CoA to stearate in the ER. Several attempts that have been made to purify the enzymes involved in the microsomal elongation process were largely unsuccessful, owing to the hydrophobic properties of the proteins [PMID 16564093]. One exception was the partial purification of MONOMER-14114 from rat liver microsomes [PMID 500661].

Reactions in order:
1. coenzyme A + palmitate + ATP => diphosphate + AMP + palmitoyl-CoA (EC 6.2.1.3; RXN-9623)
   enzyme: Long-chain-fatty-acid--CoA ligase ACSBG2, encoded by ACSBG2
   enzyme: Long-chain-fatty-acid--CoA ligase 5, encoded by ACSL5
   enzyme: Long-chain-fatty-acid--CoA ligase ACSBG1, encoded by ACSBG1
   enzyme: Long-chain-fatty-acid--CoA ligase 4, encoded by ACSL4
   enzyme: palmitate-CoA ligase, encoded by SLC27A2; located in peroxisomal membrane; evidence: experimental, PMID 10198260. Note: This very long-chain acyl-CoA synthetase (VLCS) is a member of the VLCS/FATP protein family [PMID 10471116]. Analysis of the human recombinant enzyme revealed 82.4-82.6% amino acid sequence identity to the rat and mouse VLCS orthologs [PMID 10198260]. The murine ortholog was originally identified as a member of a highly homologous family of mammalian fatty acid transport proteins [PMID 9671728]. Northern blot analysis of multiple human tissues showed that the enzyme is expressed primarily in liver, with lower levels in kidney, placenta and pancreas. Expression was also demonstrated in brain, heart, skin fibroblasts and HepG2 cells using reverse transcription PCR. Its subcellular locations were found to be the endoplasmic reticulum and the peroxisomal membrane facing the matrix [PMID 10198260]. The recombinant human VLCS enzyme expressed in COS-1 cells was shown to activate very long chain, long chain, and branched chain fatty acids. In contrast, rat long-chain acyl-CoA synthetase (Acs1) did not activate very long chain fatty acids [PMID 10198260]. The enzyme was shown to utilize the 3-methyl branched chain fatty acid phytanate, the branched long chain fatty acid pristanate and the long chain fatty acid palmitate. It also utilized the very long chain fatty acid lignocerate [PMID 10198260]. Its use of (25R)-3α,7α,12α-trihydroxy-5β-cholestan-26-oate and (25R)-3α,7α-dihydroxy-5-β-cholestanate suggested a role in de novo bile acid biosynthesis [PMID 11980911].
   enzyme: palmitate:CoA ligase, encoded by ACSL1; evidence: experimental, PMID 10548543. Note: There are several long-chain-fatty-acid--CoA ligases, each with its own fatty acid specificity and tissue distribution. HS07766 is a well-characterized enzyme highly expressed in many tissues that exhibits a relatively broad fatty acid specificity. ACS3 is a different isozyme that preferentially utilizes myristate, arachidonate, and eicosapentaenoate. Although differing in substrate specificity, subcellular localization, and tissue distribution, all isozymes of this family convert free long-chain fatty acids into fatty acyl-CoA esters, and thereby play a key role in lipid biosynthesis and fatty acid degradation. long-chain-fatty-acid--CoA ligase 1 (also known as palmitoyl-CoA ligase), encoded by the HS07766 gene, is highly expressed in liver, heart, skeletal muscle, kidney and erythroid cells, and to a lesser extent in brain, lung, placenta and pancreas. It was shown to use several substrates, including palmitate, oleate and arachidonate [PMID 10548543, 8584017]. See long-chain-fatty-acid-CoA ligase 1 for the rat enzyme.
   enzyme: Long-chain-fatty-acid--CoA ligase 3, encoded by ACSL3
2. H+ + malonyl-CoA + palmitoyl-CoA => 3-oxo-stearoyl-CoA + coenzyme A + CO2 (EC 2.3.1.-; RXN-9543)
   enzyme: palmitoyl elongase, encoded by ELOVL6; located in membrane; evidence: experimental, PMID 11567032. Note: Six distinct fatty acid elongase (Elovl) subtypes are present in the mouse, rat, and human genomes. They are HS00873, ENSG00000096256, HS04346, HS04216, HS00335 and HS10142. HS10142 is involved in the elongation of saturated fatty acids with 12–16 carbons to C18 and does not possess the capacity to elongate beyond C18. This isozyme is ubiquitously expressed, especially in tissues with high lipid content such as BAT, white adipose tissue (WAT), liver and brain [PMID 11567032].
   enzyme: long chain fatty acid elongase, encoded by ELOVL1; located in endoplasmic reticulum; evidence: experimental, PMID 15654130. Note: Six distinct fatty acid elongase (Elovl) subtypes are present in the mouse, rat, and human genomes. They are HS00873, ENSG00000096256, HS04346, HS04216, HS00335 and HS10142. The suggested enzymatic activity for HS00873 is the synthesis of saturated C26 fatty acids (cerotate and derivatives) and shingolipid formation [PMID 10791983]. HS04346 and HS04216 are expressed in the skin [PMID 14581464] and retina [PMID 12824221], respectively. Both HS04346 and HS04216 elongate a broad array of fatty acids up to C26 [PMID 15654130]. Of the six subtypes, adult rat liver expresses four subtypes: HS00873, ENSG00000096256, HS00335 and HS10142. The predominant form in liver is HS00335 [PMID 15654130].
3. H+ + 3-oxo-stearoyl-CoA + NADPH => (3R)-3-hydroxy-stearoyl-CoA + NADP+ (EC 1.1.1.-; RXN-9544)
   enzyme: 3-oxooctadecanoyl-CoA reductase, encoded by HSD17B12; located in endoplasmic reticulum membrane, endoplasmic reticulum
4. (3R)-3-hydroxy-stearoyl-CoA => trans-octadec-2-enoyl-CoA + H2O (EC 4.2.1.-; RXN-9545)
   no enzyme is linked to this step in the database
5. trans-octadec-2-enoyl-CoA + H+ + NADPH => stearoyl-CoA + NADP+ (EC 1.3.1.-; RXN-9546)
   no enzyme is linked to this step in the database
6. stearoyl-CoA + H2O => H+ + coenzyme A + stearate (EC 3.1.2.2; RXN-9624)
   enzyme: Cytosolic acyl coenzyme A thioester hydrolase, encoded by ACOT7; located in cytoplasm
   enzyme: Acyl-coenzyme A thioesterase 4, encoded by ACOT4; located in peroxisome. Note: Acyl-CoA thioesterases are a group of enzymes that catalyze the hydrolysis of acyl-CoAs to the free fatty acid and coenzyme A (CoASH), providing the potential to regulate intracellular levels of acyl-CoAs, free fatty acids and free CoA. There are several such enzymes in humans, with localizations in cytosol (G-10780), mitochondria (HS04318), and peroxisomes (HS16863) [PMID 16940157]. The HS16863 gene was cloned and expressed in E. coli, and the protein was purified [PMID 16940157]. The recombinant human ACOT4 showed the highest activity with succinyl-CoA (similar to the mouse ACOT4), but was also active on long chain saturated acyl-CoAs 8 carbon atoms or longer, as well as on unsaturated acyl-CoAs, including C18:1, C18:2, and C20:4 [PMID 16940157].
   enzyme: stearoyl-CoA hydrolase, encoded by ACOT2; located in mitochondrial matrix; evidence: experimental, PMID 16940157. Note: Acyl-CoA thioesterases are a group of enzymes that catalyze the hydrolysis of acyl-CoAs to the free fatty acid and coenzyme A (CoASH), providing the potential to regulate intracellular levels of acyl-CoAs, free fatty acids and free CoA. There are several such enzymes in humans, with localizations in cytosol (G-10780), mitochondria (HS04318), and peroxisomes (HS16863) [PMID 16940157]. The mitochondrial enzyme displays high levels of activity on medium- and long chain acyl CoAs. The HS04318 gene was cloned and expressed in E. coli, and the protein was purified [PMID 16940157]. Kinetic parameters (Km/Vmax) [PMID 16940157]: decanoyl-CoA (C10): 40.3 µM/212 nmol/min/mg lauroyl-CoA (C12): 8.9 µM/681 nmol/min/mg myristoyl-CoA (C14): 1.6 µM/766 nmol/min/mg palmitoyl-CoA (C16): 2.0 µM/656 nmol/min/mg stearoyl-CoA (C18): 2.8 µM/488 nmol/min/mg arachidoyl-CoA (C20): 4.8 µM/408 nmol/min/mg palmitoleoyl-CoA (C16:1): 4.5 µM/661 nmol/min/mg oleoyl-CoA (C18:1-cis): 6.1 µM/304 nmol/min/mg oleoyl-CoA (trans) (C18:1-trans): 4.3 µM/418 nmol/min/mg
   enzyme: stearoyl-CoA hydrolase, encoded by ACOT1; located in cytosol; evidence: experimental, PMID 16940157. Note: Acyl-CoA thioesterases are a group of enzymes that catalyze the hydrolysis of acyl-CoAs to the free fatty acid and coenzyme A (CoASH), providing the potential to regulate intracellular levels of acyl-CoAs, free fatty acids and free CoA. There are several such enzymes in humans, with localizations in cytosol (G-10780), mitochondria (HS04318), and peroxisomes (HS16863) [PMID 16940157]. The G-10780 gene was cloned and expressed in E. coli, and the protein was purified [PMID 16940157]. Kinetic characterization of recombinant human ACOT1 and ACOT2 showed similar substrate specificities, with both enzymes being mainly active on long chain saturated acyl-CoAs of 12 to 20 carbon atoms and long chain unsaturated acyl-CoAs such as C16:1-CoA and C18:1-CoA [PMID 16940157]. The cytosolic enzyme displays high levels of activity on medium- and long chain acyl CoAs. Kinetic parameters (Km/Vmax) [PMID 16940157]: decanoyl-CoA (C10): 35.8 µM/224 nmol/min/mg lauroyl-CoA (C12): 3.6 µM/700 nmol/min/mg myristoyl-CoA (C14): 2.8 µM/912 nmol/min/mg palmitoyl-CoA (C16): 3.6 µM/691 nmol/min/mg stearoyl-CoA (C18): 2.4 µM/597 nmol/min/mg arachidoyl-CoA (C20): 2.0 µM/520 nmol/min/mg palmitoleoyl-CoA (C16:1): 2.4 µM/577 nmol/min/mg oleoyl-CoA (C18:1-cis): 4.1 µM/258 nmol/min/mg oleoyl-CoA (trans) (C18:1-trans): 2.1 µM/309 nmol/min/mg
   enzyme: stearoyl-CoA hydrolase, encoded by ACOT4; located in peroxisome; evidence: experimental, PMID 16940157. Note: Acyl-CoA thioesterases are a group of enzymes that catalyze the hydrolysis of acyl-CoAs to the free fatty acid and coenzyme A (CoASH), providing the potential to regulate intracellular levels of acyl-CoAs, free fatty acids and free CoA. There are several such enzymes in humans, with localizations in cytosol (G-10780), mitochondria (HS04318), and peroxisomes (HS16863) [PMID 16940157]. The HS16863 gene was cloned and expressed in E. coli, and the protein was purified [PMID 16940157]. The recombinant human ACOT4 showed the highest activity with succinyl-CoA (similar to the mouse ACOT4), but was also active on long chain saturated acyl-CoAs 8 carbon atoms or longer, as well as on unsaturated acyl-CoAs, including C18:1, C18:2, and C20:4 [PMID 16940157].
   enzyme: Acyl-coenzyme A thioesterase 2, mitochondrial, encoded by ACOT2; located in mitochondrial matrix. Note: Acyl-CoA thioesterases are a group of enzymes that catalyze the hydrolysis of acyl-CoAs to the free fatty acid and coenzyme A (CoASH), providing the potential to regulate intracellular levels of acyl-CoAs, free fatty acids and free CoA. There are several such enzymes in humans, with localizations in cytosol (G-10780), mitochondria (HS04318), and peroxisomes (HS16863) [PMID 16940157]. The mitochondrial enzyme displays high levels of activity on medium- and long chain acyl CoAs. The HS04318 gene was cloned and expressed in E. coli, and the protein was purified [PMID 16940157]. Kinetic parameters (Km/Vmax) [PMID 16940157]: decanoyl-CoA (C10): 40.3 µM/212 nmol/min/mg lauroyl-CoA (C12): 8.9 µM/681 nmol/min/mg myristoyl-CoA (C14): 1.6 µM/766 nmol/min/mg palmitoyl-CoA (C16): 2.0 µM/656 nmol/min/mg stearoyl-CoA (C18): 2.8 µM/488 nmol/min/mg arachidoyl-CoA (C20): 4.8 µM/408 nmol/min/mg palmitoleoyl-CoA (C16:1): 4.5 µM/661 nmol/min/mg oleoyl-CoA (C18:1-cis): 6.1 µM/304 nmol/min/mg oleoyl-CoA (trans) (C18:1-trans): 4.3 µM/418 nmol/min/mg

Genes (19): ACSBG2, ACSL5, ACSBG1, ACSL4, SLC27A2, ACSL1, ACSL3, ELOVL6, ELOVL1, HSD17B12, ACOT7, ACOT4, ACOT2, ACOT1, ACOT13, ACOT8, ACOT9, ELOVL7, HSD17B4
